EC 1.3.2.3: L-galactonolactone dehydrogenase (BRENDA) (part 1 of 2)
Reaction: L-galactono-1,4-lactone + 2 ferricytochrome c = L-ascorbate + 2 ferrocytochrome c + 2 H+
Class: Oxidoreductases > Acting on the CH-CH group of donors > With a cytochrome as acceptor
Synonyms: dehydrogenase, galactonolactone, ferricytochrome c oxidoreductase, galactono-1,4-lactone dehydrogenase, galactonolactone dehydrogenase, GALDH, GalL dehydrogenase, GalLDH, GLDase, GLDH, GLDH-A1, GLDH-B1, GLDH-D1, GLDH1, GLDHase, L-galactone-1,4-lactone dehydrogenase, L-galactono-1, 4-lactone dehydrogenase, L-galactono-1,4-lactone dehydrogenase, L-galactono-gamma-lactone dehydrogenase, L-GalLDH, L-GalLDH1, L-GalLDH2, LsL-GalLDH, RrGalLDH
BRENDA pathways: ascorbate metabolism
KEGG pathways: Ascorbate and aldarate metabolism; Biosynthesis of secondary metabolites
MetaCyc pathways: L-ascorbate biosynthesis I (plants, L-galactose pathway); L-ascorbate biosynthesis VII (plants, D-galacturonate pathway)

Mapson, L.W.; Breslow, E. Properties of partially purified L-galactono-gamma-lactone dehydrogenase (1957), Biochem. J., 65, 29P.
Organisms: Brassica oleracea var. botrytis
Natural substrates and products: L-galactono-1,4-lactone + 2 ferricytochrome c -> L-ascorbate + 2 ferrocytochrome c + 2 H+ (terminal step in L-ascorbic acid biosynthesis)
Substrates and products: L-galactono-1,4-lactone + ferricytochrome c -> L-ascorbate + ferrocytochrome c (reduces only phenazine methosulfate and cytochrome c); L-galactono-1,4-lactone + ferricytochrome c -> L-ascorbate + ferrocytochrome c (specific for L-galactono-gamma-lactone)
Inhibitors (-): Acriflavine (reaction with phenazine methosulfate); Atebrin (reaction with ferricytochrome inhibited, reaction with phenazine methosulfate not); o-phenanthroline (in absence of substrate); p-chloromercuribenzoate; phosphate (reaction with ferricytochrome inhibited, reaction with phenazine methosulfate stimulated); riboflavin (reaction with ferricytochrome inhibited, reaction with phenazine methosulfate not)

Oba, K.; Ishikawa, S.; Nishikawa, M.; Mizuno, H.; Yamamoto, T. Purification and properties of L-galactono-gamma-lactone dehydrogenase, a key enzyme for ascorbic acid biosynthesis, from sweet potato roots (1995), J. Biochem., 117, 120-124.
Organisms: Ipomoea batatas
Protein: sweet potato
Natural substrates and products: L-galactono-1,4-lactone + 2 ferricytochrome c -> L-ascorbate + 2 ferrocytochrome c + 2 H+ (terminal step in L-ascorbic acid biosynthesis)
Substrates and products: L-galactono-1,4-lactone + ferricytochrome c -> L-ascorbate + ferrocytochrome c (specific for L-galactono-gamma-lactone); L-gulono-gamma-lactone + ferricytochrome -> D-ascorbate + ferricytochrome c (very low activity)
Cofactors: flavin (probably)
Inhibitors (-): Acriflavine (diminished by addition of FAD or FMN); L-galactono-gamma-lactone (substrate inhibition at concentration above 4.2 mM); p-chloromercuribenzoate (reduced by addition of 2-mercapthoethanol)
KM: 0.12 mM for L-galactono-gamma-lactone
Specific activity: 37000 µmol/min/mg (purified enzyme)
Localisation: mitochondrion
Source tissue: root
Subunits: monomer (1 * 56000, SDS-PAGE)
Molecular weight: 56000 Da (gel filtration)
pH optimum: 7.9
Temperature optimum: 27 °C (assay at)
Storage: -80°C, 0.3 mg per ml protein, 0.1 M potassium phosphate, pH 7.4, 10% glycerol,2 mM glutathione, 2 month; -80°C, diluted protein, 0.1 M potassium phosphate, pH 7.4, 10% glycerol,2 mM glutathione, 30% loss of activity after 1 month
Purification: low recovery
Names used: GLDHase

Ostergaard, J.; Persiau, G.; Davey, M.W.; Bauw, G.; Van Montagu, M. Isolation of a cDNA coding for L-galactono-gamma-lactone dehydrogenase, an enzyme involved in the biosynthesis of ascorbic acid in plants. Purification, characterization, cDNA cloning, and expression in yeast (1997), J. Biol. Chem., 272, 30009-30016.
Organisms: Brassica oleracea var. botrytis
Protein: O47881
Natural substrates and products: L-galactono-1,4-lactone + 2 ferricytochrome c -> L-ascorbate + 2 ferrocytochrome c + 2 H+ (terminal step in L-ascorbic acid biosynthesis)
Substrates and products: L-galactono-1,4-lactone + ferricytochrome c -> L-ascorbate + ferrocytochrome c (specific for cytochrome c as electron acceptor); L-galactono-1,4-lactone + ferricytochrome c -> L-ascorbate + ferrocytochrome c (native and recombinant from yeast); L-galactono-1,4-lactone + ferricytochrome c -> L-ascorbate + ferrocytochrome c (specific for L-galactono-gamma-lactone)
Cofactors: flavin (not)
Metals and ions: Mg2+, Ca2+ and Sr2+ have no effect on activity
Inhibitors (-): iodoacetic acid; L-galactono-gamma-lactone (substrate inhibition at concentration above 32.6 mM); no inhibition with riboflavin and lycorine; N-ethylmaleimide; p-hydroxymercuribenzoic acid
KM: 3.3 mM for L-galactono-gamma-lactone
Specific activity: 3 µmol/min/mg (extract of yeast expressing the recombinant enzyme); 50800 µmol/min/mg (purified enzyme)
Localisation: mitochondrion
Subunits: monomer (1 * 56000, SDS-PAGE)
Molecular weight: 56000 Da (gel filtration)
pH optimum: 8-8.5
pH range: 6-8.8
Temperature optimum: 22 °C (assay at)
Cloning: expression in Saccharomyces cerevisiae
Names used: GLDase

Siendones, E.; Gonzalez-Reyes, J.A.; Santos-Ocana, C.; Navas, P.; Cordoba, F. Biosynthesis of ascorbic acid in kidney bean. L-Galactono-gamma-lactone dehydrogenase is an intrinsic protein located at the mitochondrial inner membrane (1999), Plant Physiol., 120, 907-912.
Organisms: Phaseolus vulgaris
Protein: kidney bean
Natural substrates and products: L-galactono-1,4-lactone + 2 ferricytochrome c -> L-ascorbate + 2 ferrocytochrome c + 2 H+ (ascorbic acid biosynthesis precursors are L-galactono-gamma-lactone and L-gulono-gamma-lactone); L-galactono-1,4-lactone + 2 ferricytochrome c -> L-ascorbate + 2 ferrocytochrome c + 2 H+ (activity is inducible by addition of D-glucose, D-galactose or L-gulono-gamma-lactone in vivo)
Substrates and products: L-galactono-1,4-lactone + ferricytochrome c -> L-ascorbate + ferrocytochrome c (specific for cytochrome c as electron acceptor); L-gulono-gamma-lactone + ferricytochrome -> D-ascorbate + ferricytochrome c (23% activity of that with L-galactono-gamma-lactone); L-mannono-gamma-lactone + ferricytochrome c -> D-ascorbate + ferricytochrome c (18% activity of that with L-galactono-gamma-lactone)
Specific activity: 0.0399 µmol/min/mg (mitochondrial inner membrane fraction)
Localisation: mitochondrion (intrinsic in inner membrane)
Source tissue: hypocotyl
Purification: partial

Imai, T.; Karita, S.; Shiratori, G.; Hattori, M.; Nunome, T.; Oba, K.; Hirai, M. L-Galactono-gamma-lactone dehydrogenase from sweet potato: purification and cDNA sequence analysis (1998), Plant Cell Physiol., 39, 1350-1358.
Organisms: Ipomoea batatas
Protein: sweet potato
Natural substrates and products: L-galactono-1,4-lactone + 2 ferricytochrome c -> L-ascorbate + 2 ferrocytochrome c + 2 H+
Substrates and products: L-galactono-1,4-lactone + ferricytochrome c -> L-ascorbate + ferrocytochrome c
Cofactors: flavin (non-covalently bound)
Metals and ions: Cu2+ (strong inhibition); Zn2+ (inhibitory)
Inhibitors (-): Cu2+ (strong inhibition); lycorine; N-ethylmaleimide; Zn2+ (inhibitory)
Specific activity: 44.5 µmol/min/mg (mitochondria)
Localisation: mitochondrion
Source tissue: root
Subunits: monomer (1 * 56000, SDS-PAGE)
Molecular weight: 56000 Da (1 * 56000, SDS-PAGE)
Names used: GLDHase

Yabuta, Y.; Yoshimura, K.; Takeda, T.; Shigeoka, S. Molecular characterization of tobacco mitochondrial L-galactono-gamma-lactone dehydrogenase and its expression in Escherichia coli (2000), Plant Cell Physiol., 41, 666-675.
Organisms: Nicotiana tabacum
Protein: tobacco
Natural substrates and products: L-galactono-1,4-lactone + 2 ferricytochrome c -> L-ascorbate + 2 ferrocytochrome c + 2 H+
Substrates and products: L-galactono-1,4-lactone + ferricytochrome c -> L-ascorbate + ferrocytochrome c (native and recombinant enzyme); L-galactono-1,4-lactone + ferricytochrome c -> L-ascorbate + ferrocytochrome c (specific for L-galactono-gamma-lactone); L-gulono-gamma-lactone + ferricytochrome -> D-ascorbate + ferricytochrome c (recombinant enzyme: 7% activity of the activity with L-galactono-gamma-lactone)
Cofactors: flavin
Inhibitors (-): Acriflavine (diminished by addition of FAD or FMN); Cu2+ (strong inhibition); N-ethylmaleimide (complete inhibition); p-chloromercuribenzoate; Zn2+ (strong inhibition)
Localisation: mitochondrion (soluble)
Source tissue: leaf; root; stem
Subunits: monomer (1 * 56000, SDS-PAGE)
Molecular weight: 56000 Da (recombinant enzyme, sequence determination)
pH range: 7-9
Cloning: expression in Escherichia coli
Purification: partial, wild-type and recombinant from Escherichia coli

Mutsuda, M.; Ishikawa, T.; Takeda, T.; Shigeoka, S. Subcellular localization and properties of L-galactono-gamma-lactone dehydrogenase in spinach leaves (1995), Biosci. Biotechnol. Biochem., 59, 1983-1984.
Organisms: Spinacia oleracea
Natural substrates and products: L-galactono-1,4-lactone + 2 ferricytochrome c -> L-ascorbate + 2 ferrocytochrome c + 2 H+ (terminal step in L-ascorbic acid biosynthesis)
Substrates and products: L-galactono-1,4-lactone + ferricytochrome c -> L-ascorbate + ferrocytochrome c (reduces only phenazine methosulfate and cytochrome c); L-galactono-1,4-lactone + ferricytochrome c -> L-ascorbate + ferrocytochrome c (specific for L-galactono-gamma-lactone); L-galactono-1,4-lactone + ferricytochrome c <=> L-ascorbate + ferrocytochrome c + H+
Inhibitors (-): N-ethylmaleimide (complete inhibition); p-chloromercuribenzoate (complete inhibition)
KM: 0.18 mM for L-galactono-1,4-lactone; 0.192 mM for L-galactono-gamma-lactone
Localisation: mitochondrion (associated membrane protein)
Source tissue: leaf
pH optimum: 8
Temperature optimum: 40 °C
Stability: solubilized very labile, but stabilized in the presence of L-galactono-gamma-lactone under aerobic conditions

Tudela, J.A.; Hernandez, J.A.; Gil, M.I.; Espin, J.C. L-Galactono-gamma-lactone dehydrogenase and vitamin C content in fresh-cut potatoes stored under controlled atmospheres (2003), J. Agric. Food Chem., 51, 4296-4302.
Organisms: Solanum tuberosum
Protein: tuber cultivars Agata, Altesse, Franceline, Manon and Monalisa
Natural substrates and products: L-galactono-1,4-lactone + ferricytochrome c -> L-ascorbate + ferrocytochrome c (final enzyme in synthesis of ascorbic acid. L-Galactono-gamma-lactone dehydrogenase and vitamin C content in fresh-cut potatoes stored under controlled atmospheres: fresh-cutting provoces an increase in enzyme activity in potato strips in all atmospheres tested. Highest induction, 15.5fold, is observed in strips stored in air)
Substrates and products: L-galactono-1,4-lactone + ferricytochrome c -> L-ascorbate + ferrocytochrome c (the pI 4.3 enzyme form is much more effective than that of potato tuber pI 5 enzyme to catalyze the synthesis of ascorbic acid)
Cofactors: ferricytochrome c
pI: 4.2 (enzyme in potato strips after storage for 1 day or 6 days, isoelectric focusing. The pI 4.3 enzyme form is much more effective than that of potato tuber pI 5 enzyme to catalyze the synthesis of ascorbic acid); 5 (enzyme before processing, isoelectric focusing)
Storage: activity in fresh extract, 4°C, and frozen, -20°C, is lost after 3 days

Pateraki, I.; Sanmartin, M.; Kalamaki, M.S.; Gerasopoulos, D.; Kanellis, A.K. Molecular characterization and expression studies during melon fruit development and ripening of L-galactono-1,4-lactone dehydrogenase (2004), J. Exp. Bot., 55, 1623-1633.
Organisms: Cucumis melo
Protein: Q9M4U9 (variety reticulatus)
Natural substrates and products: L-galactono-1,4-lactone + ferricytochrome c -> L-ascorbate + ferrocytochrome c (final enzyme in synthesis of ascorbic acid, expression is regulated by light)
Cofactors: ferricytochrome c
Localisation: mitochondrion (inner membrane)
Source tissue: fruit (differentially regulated during fruit development); seed (differentially regulated during seed germination)
Names used: GalLDH

Kostman, T.A.; Koscher, J.R. L-Galactono-gamma-lactone dehydrogenase is present in calcium oxalate crystal idioblasts of two plant species (2003), Plant Physiol. Biochem., 41, 201-206.
Organisms: Medicago truncatula, Pistia stratiotes
Natural substrates and products: L-galactono-1,4-lactone + ferricytochrome c -> L-ascorbate + ferrocytochrome c (final enzyme in synthesis of ascorbic acid) [Medicago truncatula, Pistia stratiotes]
Cofactors: ferricytochrome c [Medicago truncatula, Pistia stratiotes]
Source tissue: idioblast [Medicago truncatula, Pistia stratiotes]; leaf [Medicago truncatula, Pistia stratiotes]
Names used: GLDH [Medicago truncatula, Pistia stratiotes]

Tamaoki, M.; Mukai, F.; Asai, N.; Nakajima, N.; Kubo, A.; Aono, M.; Saji, H. Light-controlled expression of a gene encoding L-galactono-gamma-lactone dehydrogenase which affects ascorbate pool size in Arabidopsis thaliana (2003), Plant Sci., 164, 1111-1117.
Organisms: Arabidopsis thaliana
Natural substrates and products: L-galactono-1,4-lactone + 2 ferricytochrome c -> L-ascorbate + 2 ferrocytochrome c + 2 H+ (final enzyme in synthesis of ascorbic acid)
Substrates and products: L-galactono-1,4-lactone + ferricytochrome c -> L-ascorbate + ferrocytochrome c
Cofactors: ferricytochrome c
Source tissue: seedling (AtGLDH mRNA level exhibits diurnal change. The level is low in the morning and increases during the day. Its level at 18.00 is about 2fold that in the morning at 6.00. Then the level decreases during the night until dawn of the next day. The diurnal change is regulated by light)
Names used: GLDHase

Bartoli, C.G.; Yu, J.; Gomez, F.; Fernandez, L.; McIntosh, L.; Foyer, C.H. Inter-relationships between light and respiration in the control of ascorbic acid synthesis and accumulation in Arabidopsis thaliana leaves (2006), J. Exp. Bot., 57, 1621-1631.
Organisms: Arabidopsis thaliana
Substrates and products: L-galactono-1,4-lactone + ferricytochrome c -> L-ascorbate + ferrocytochrome c
Source tissue: leaf (at high light, maximal extractable L-GalLDH activity is twice that measured in low light leaves under the same conditions, similarly, intermediate light leaves have 60% higher L-GalLDH activities than low light leaves, however abundance of L-GalLDH mRNA is similar for all light treatments)
Variants: transgenic plant lines with altered levels of mitochondrial alternative oxidase protein have similar levels of L-GalLDH activity whether leaves are measured at low light, or after 4 h exposure to high light
Application: despite limitations on L-GalL synthesis by regulation of early steps in the ascorbic acid synthesis pathway, the regulation of L-GalLDH activity via the interaction of light and respiratory controls is a crucial determinant of the overall ability of leaves to produce and accumulate ascorbic acid
Names used: L-galactone-1,4-lactone dehydrogenase; L-GalLDH

Bartoli, C.G.; Guiamet, J.J.; Kiddle, G.; Pastori, G.M.; Di Cagno, R.; Theodoulou, F.L.; Foyer, C.H. Ascorbate content of wheat leaves is not determined by maximal L-galactono-1,4-lactone dehydrogenase (GalLDH) activity under drought stress (2005), Plant Cell Environ., 28, 1073-1081.
Organisms: Triticum aestivum
Substrates and products: L-galactono-1,4-lactone + ferricytochrome c -> L-ascorbate + ferrocytochrome c
Activators (+): drought (causes a substantial increase in GalLDH protein and activity in the low ascorbic acid cultivar Cooperativa Maipún, but has no effect in higher ascorbic acid cultivar Buck Chambergo)
Source tissue: leaf
Application: GalLDH protein and activity cannot be used as an indicator for changes in the capacity for ascorbate biosynthesis, thus ascorbic acid biosynthesis is constrained by other factors under stress
Names used: GalLDH; L-galactono-1,4-lactone dehydrogenase

Groten, K.; Vanacker, H.; Dutilleul, C.; Bastian, F.; Bernard, S.; Carzaniga, R.; Foyer, C.H. The roles of redox processes in pea nodule development and senescence (2005), Plant Cell Environ., 28, 1293-1304.
Organisms: Pisum sativum
Substrates and products: L-galactono-1,4-lactone + ferricytochrome c -> L-ascorbate + ferrocytochrome c
Source tissue: not detectable in root nodules
Application: ascorbate, which fulfils well recognized, signalling functions in plants, decliney in a regulated manner during nodule development, indicates a development-related shift in redox-linked metabolite cross-talk that underpins the development and aging processes
Names used: GalLDH; L-galactono-1, 4-lactone dehydrogenase

Song, X.S.; Tiao, C.L.; Shi, K.; Mao, W.H.; Ogweno, J.O.; Zhou, Y.H.; Yu, J.Q. The response of antioxidant enzymes in cellular organelles in cucumber (Cucumis sativus L.) leaves to methyl viologen-induced photo-oxidative stress (2006), Plant Growth Regul., 49, 85-93.
Organisms: Cucumis sativus
Substrates and products: L-galactono-1,4-lactone + ferricytochrome c -> L-ascorbate + ferrocytochrome c
Inhibitors (-): methyl viologen (slightly inhibits)
Specific activity: 0.022 µmol/min/mg (in the presence of methyl viologen); 0.028 µmol/min/mg
Localisation: mitochondrion
Source tissue: leaf; seed
Names used: GLDH; L-galactono-1,4-lactone dehydrogenase

Matamoros, M.A.; Loscos, J.; Coronado, M.J.; Ramos, J.; Sato, S.; Testillano, P.S.; Tabata, S.; Becana, M. Biosynthesis of ascorbic acid in legume root nodules (2006), Plant Physiol., 141, 1068-1077.
Organisms: Lotus japonicus, Medicago sativa, Phaseolus vulgaris, Pisum sativum
Substrates and products: L-galactono-1,4-lactone + ferricytochrome c -> L-ascorbate + ferrocytochrome c [Phaseolus vulgaris, Pisum sativum, Medicago sativa, Lotus japonicus]
Localisation: mitochondrial membrane [Phaseolus vulgaris, Pisum sativum, Medicago sativa, Lotus japonicus]
Source tissue: leaf [Phaseolus vulgaris, Pisum sativum, Medicago sativa, Lotus japonicus]; nodule, activity considerably greater than in the corresponding leaves and roots, particularly abundant in the infected zone of determinate nodules [Phaseolus vulgaris, Lotus japonicus]; nodule, activity considerably greater than in the corresponding leaves and roots, particularly abundant in the infected zone of indeterminate nodules, high GalLDH activity levels in the apex of indeterminate nodules [Pisum sativum, Medicago sativa]; root [Phaseolus vulgaris, Pisum sativum, Medicago sativa, Lotus japonicus]
Molecular weight: 68800 Da (theoretical value) [Lotus japonicus]
Names used: GalLDH [Phaseolus vulgaris, Pisum sativum, Medicago sativa, Lotus japonicus]; L-galactono-1,4-lactone dehydrogenase [Phaseolus vulgaris, Pisum sativum, Medicago sativa, Lotus japonicus]

Tokunaga, T.; Miyahara, K.; Tabata, K.; Esaka, M. Generation and properties of ascorbic acid-overproducing transgenic tobacco cells expressing sense RNA for L-galactono-1,4-lactone dehydrogenase (2005), Planta, 220, 854-863.
Organisms: Nicotiana tabacum
Protein: GLDHase (Q9FXL9)
Substrates and products: L-galactono-1,4-lactone + ferricytochrome c -> L-ascorbate + ferrocytochrome c
Localisation: mitochondrion
Source tissue: TBY-2 cell
Variants: transgenic tobacco BY-2 cells, overexpression of levels of GalLDH, GalLDH mRNA in S-type cells is much higher than in wild-type and EM-type cells, moreover, resistance to methyl viologen
Molecular weight: 6800 Da (immunoblotting, the pre-mature GalLDH with a mitochondrion-targeting signal); 56000 Da (immunoblotting)
Cloning: into pMAT037 and transformed into the EHA101 strain of Agrobacterium tumefaciens
Application: possibility of the generation of plants that have resistance to environmental stresses by increasing their L-ascorbic acid content
Names used: GalLDH; L-galactono-1,4-lactone dehydrogenase

Oliveira do Nascimento, J.R.; Higuchi, B.K.; Gomez, M.L.; Oshiro, R.A.; Lajolo, F.M. L-ascorbate biosynthesis in strawberries: L-Galactono-1,4-lactone dehydrogenase expression during fruit development and ripening (2005), Postharvest Biol. Technol., 38, 34-42.
Organisms: Fragaria x ananassa
Protein: Q8L8A9
Substrates and products: L-galactono-1,4-lactone + ferricytochrome c -> L-ascorbate + ferrocytochrome c (infiltration of the substrate through the fruit petiole at the small green and turning stage results in a 50% increase in total L-ascorbate content, but in no differences in enzyme activity and expression)
Inhibitors (-): L-galactono-1,4-lactone (inhibitory at concentrations above 10 mM)
Localisation: mitochondrion
Molecular weight: 57110 Da (predicted from the view that the FR/YA site is the cleavage point for the mature protein); 64570 Da (predicted)
pH optimum: 8
Names used: GLDH; L-galactono-1,4-lactone dehydrogenase

Leferink, N.G.; van den Berg, W.A.; van Berkel, W.J. L-galactono-gamma-lactone dehydrogenase from Arabidopsis thaliana, a flavoprotein involved in vitamin C biosynthesis (2008), FEBS J., 275, 713-726.
Organisms: Arabidopsis thaliana
Substrates and products: L-galactono-1,4-lactone + 1,4-benzoquinone -> L-ascorbate + reduced 1,4-benzoquinone; L-galactono-1,4-lactone + cytochrome c -> L-ascorbate + reduced cytochrome c; L-galactono-1,4-lactone + phenazine methosulfate -> L-ascorbate + reduced phenazine methosulfate; L-gulono-1,4-lactone + ferricytochrome c -> L-ascorbate + ferrocytochrome c; D-galactono-1,4-lactone, D-gulono-1,4-lactone, L-mannono-1,4-lactone, and D-galacturonic acid are no substrates, molecular oxygen can not serve as efficient electron acceptor for the mutant enzymes
Cofactors: FAD (flavoenzyme with noncovalently bound FAD); ferricytochrome c
Inhibitors (-): L-galactono-1,4-lactone (inhibitory at concentrations above 2 mM); no substrate inhibition with L-gulono-1,4-lactone at concentrations up to 100 mM, D-galactono-1,4-lactone, D-gulono-1,4-lactone, L-mannono-1,4-lactone, and D-galacturonic acid do not inhibit the oxidation of L-galactono-1,4-lactone, no specific inhibition by cations or anions is observed
Ki: 16.4 mM for L-galactono-1,4-lactone (at 25°C)
KM: 0.026 mM for phenazine methosulfate (wild type enzyme, in the presence of L-galactono-1,4-lactone, in 50 mM sodium phosphate (pH 8.8), at 25°C); 0.034 mM for cytochrome c (wild type enzyme, in the presence of L-galactono-1,4-lactone, in 50 mM sodium phosphate (pH 8.8), at 25°C); 0.12 mM for L-galactono-1,4-lactone (mutant enzyme L56H, in the presence of cytochrome c, in 50 mM sodium phosphate (pH 8.8), at 25°C); 0.17 mM for L-galactono-1,4-lactone (wild type enzyme, in the presence of cytochrome c, in 50 mM sodium phosphate (pH 8.8), at 25°C); 0.28 mM for 1,4-benzoquinone (wild type enzyme, in the presence of L-galactono-1,4-lactone, in 50 mM sodium phosphate (pH 8.8), at 25°C); 0.32 mM for L-galactono-1,4-lactone (mutant enzyme L56I, in the presence of cytochrome c, in 50 mM sodium phosphate (pH 8.8), at 25°C); 0.56 mM for L-galactono-1,4-lactone (mutant enzyme L56F in the presence of cytochrome c, in 50 mM sodium phosphate (pH 8.8), at 25°C); 0.99 mM for L-galactono-1,4-lactone (mutant enzyme L56C, in the presence of cytochrome c, in 50 mM sodium phosphate (pH 8.8), at 25°C); 1.7 mM for L-galactono-1,4-lactone (mutant enzyme L56IA in the presence of cytochrome c, in 50 mM sodium phosphate (pH 8.8), at 25°C); 13.1 mM for L-gulono-1,4-lactone (wild type enzyme, in the presence of cytochrome c, in 50 mM sodium phosphate (pH 8.8), at 25°C)
kcat: 4 s-1 for L-gulono-1,4-lactone (in the presence of cytochrome c, in 50 mM sodium phosphate (pH 8.8), at 25°C); 32 s-1 for L-galactono-1,4-lactone (mutant enzyme L56H, in the presence of cytochrome c, in 50 mM sodium phosphate (pH 8.8), at 25°C); 45 s-1 for L-galactono-1,4-lactone (mutant enzyme L56IA in the presence of cytochrome c, in 50 mM sodium phosphate (pH 8.8), at 25°C); 64 s-1 for phenazine methosulfate (in the presence of L-galactono-1,4-lactone, in 50 mM sodium phosphate (pH 8.8), at 25°C); 76 s-1 for L-galactono-1,4-lactone (mutant enzyme L56C, in the presence of cytochrome c, in 50 mM sodium phosphate (pH 8.8), at 25°C); 108 s-1 for 1,4-benzoquinone (in the presence of L-galactono-1,4-lactone, in 50 mM sodium phosphate (pH 8.8), at 25°C); 126 s-1 for L-galactono-1,4-lactone (mutant enzyme L56F in the presence of cytochrome c, in 50 mM sodium phosphate (pH 8.8), at 25°C); 134 s-1 for L-galactono-1,4-lactone (wild type enzyme, in the presence of cytochrome c, in 50 mM sodium phosphate (pH 8.8), at 25°C); 151 s-1 for cytochrome c (in the presence of L-galactono-1,4-lactone, in 50 mM sodium phosphate (pH 8.8), at 25°C); 240 s-1 for L-galactono-1,4-lactone (mutant enzyme L56I, in the presence of cytochrome c, in 50 mM sodium phosphate (pH 8.8), at 25°C)
Specific activity: 7 µmol/min/mg (cell extract, at pH 8.8); 76 µmol/min/mg (after purification, at pH 8.8)
Localisation: mitochondrion
Variants: L56A (less active than the wild type enzyme); L56C (less active than the wild type enzyme); L56F (less active than the wild type enzyme); L56H (less active than the wild type enzyme and releases its FAD cofactor more easily than wild type GALDH); L56I (the mutant displays a higher turnover rate with L-galactono-1,4-lactone than the wild type enzyme)
Molecular weight: 55000 Da (mature enzyme, SDS-PAGE); 56000 Da (recombinant His-tagged enzyme, gel filtration); 58760 Da (predicted molecular mass of mature His-tagged enzyme)
pH optimum: 8.8 (for activity with cytochrome c)
pH range: 8-9.5 (for activity with cytochrome c)
pI: 6.8 (theoretical value for recombinant His-tagged GALDH)
Thermal stability: 52 °C (the recombinant enzyme has a half-life of 20 min at 52°C, in the presence of excess FAD the half-life at 52°C is increased to 115 min)
Storage: -80°C, 50 mM sodium phosphate and 300 mM NaCl (pH 7.4), more than 12 months, 30-50% loss of activity
Cloning: expressed in Escherichia coli BL21(DE3) cells
Purification: Ni-NTA agarose column chromatography and Q-Sepharose column chromatography
Names used: ferricytochrome c oxidoreductase; GALDH; L-galactono-gamma-lactone dehydrogenase (catalyzes the final step in the biosynthesis of vitamin C in plants)

Yabuta, Y.; Mieda, T.; Rapolu, M.; Nakamura, A.; Motoki, T.; Maruta, T.; Yoshimura, K.; Ishikawa, T.; Shigeoka, S. Light regulation of ascorbate biosynthesis is dependent on the photosynthetic electron transport chain but independent of sugars in Arabidopsis (2007), J. Exp. Bot., 58, 2661-2671.
Organisms: Arabidopsis thaliana
Protein: ecotype Columbia
Substrates and products: L-galactono-1,4-lactone + ferricytochrome c -> L-ascorbate + ferrocytochrome c
Cofactors: ferricytochrome c
Inhibitors (-): the transcript levels of L-galactono-1,4-lactone dehydrogenase is down-regulated in the dark
Source tissue: leaf
Names used: L-galactono-1,4-lactone dehydrogenase; L-GalLDH

Alhagdow, M.; Mounet, F.; Gilbert, L.; Nunes-Nesi, A.; Garcia, V.; Just, D.; Petit, J.; Beauvoit, B.; Fernie, A.R.; Rothan, C.; Baldet, P. Silencing of the mitochondrial ascorbate synthesizing enzyme L-galactono-1,4-lactone dehydrogenase affects plant and fruit development in tomato (2007), Plant Physiol., 145, 1408-1422.
Organisms: Solanum lycopersicum
Protein: gldh (Q8LP11) (cultivar West Virginia 106)
Substrates and products: L-galactono-1,4-lactone + cytochrome c -> L-ascorbate + reduced cytochrome c
Inhibitors (-): the RNAi-reduced expression of GalLDH leads to up to 80% reduction in activity
Localisation: mitochondrion
Source tissue: flower; fruit; leaf; root; stem
Names used: GalLDH; L-galactono-1,4-lactone dehydrogenase

Leferink, N.G.; Jose, M.D.; van den Berg, W.A.; van Berkel, W.J. Functional assignment of Glu386 and Arg388 in the active site of L-galactono-gamma-lactone dehydrogenase (2009), FEBS Lett., 583, 3199-3203.
Organisms: Arabidopsis thaliana
Natural substrates and products: L-galactono-1,4-lactone + ferricytochrome c -> L-ascorbate + ferrocytochrome c + H+
Substrates and products: D-arabinono-1,4-lactone + ferrocytochrome c + H+ -> ?; L-gulono-1,4-lactone + ferricytochrome c -> L-ascorbate + ferrocytochrome c
Cofactors: FAD
KM: 0.17 mM for L-galactono-1,4-lactone (wild-type enzyme); 10.2 mM for D-arabinono-1,4-lactone (wild-type enzyme); 12.1 mM for L-galactono-1,4-lactone (mutant E386D); 12.4 mM for L-gulono-1,4-lactone (mutant E386A); 13.1 mM for L-gulono-1,4-lactone (wild-type enzyme); 17.9 mM for L-galactono-1,4-lactone (mutant E386A); 18.7 mM for L-gulono-1,4-lactone (mutant E386D); 107 mM for D-arabinono-1,4-lactone (mutant E386D); 113 mM for L-galactono-1,4-lactone (mutant R388A); 123 mM for L-galactono-1,4-lactone (mutant R388K)
kcat: 0.22 s-1 for L-gulono-1,4-lactone (mutant E386A); 0.7 s-1 for L-galactono-1,4-lactone (mutant R388A); 1.2 s-1 for D-arabinono-1,4-lactone (mutant E386D); 1.4 s-1 for L-galactono-1,4-lactone (mutant E386A); 4 s-1 for L-gulono-1,4-lactone (wild-type enzyme); 4.7 s-1 for L-galactono-1,4-lactone (mutant E386D); 10.4 s-1 for L-gulono-1,4-lactone (mutant E386D); 48.5 s-1 for L-galactono-1,4-lactone (mutant R388K); 51 s-1 for D-arabinono-1,4-lactone (wild-type enzyme); 134 s-1 for L-galactono-1,4-lactone (wild-type enzyme)
Localisation: mitochondrial intermembrane space
Variants: E386A (mutant, catalytically far less efficient than wild-type GALDH, Glu386 is involved in productive substrate binding); E386D (mutant, catalytically far less efficient than wild-type GALDH, Glu386 is involved in productive substrate binding); R388A (inactive mutant, Arg388 is crucial for the stabilization of the anionic form of the reduced FAD cofactor); R388K (mutant, shows significant activity, Arg388 is crucial for the stabilization of the anionic form of the reduced FAD cofactor)
pH optimum: 8.8 (enzyme assay)
Temperature optimum: 25 °C (enzyme assay)
Cloning: for expression in Escherichia coli BL21DE3 cells
Purification: via His-tag
Names used: GALDH; L-galactono-gamma-lactone dehydrogenase

Pineau, B.; Layoune, O.; Danon, A.; De Paepe, R. L-galactono-1,4-lactone dehydrogenase is required for the accumulation of plant respiratory complex I (2008), J. Biol. Chem., 283, 32500-32505.
Organisms: Arabidopsis thaliana, Nicotiana sylvestris
Protein: GLDH (Q9SU56) (carrying a T-DNA insertion in the At3g47930 gene) [Arabidopsis thaliana]
Localisation: membrane [Nicotiana sylvestris, Arabidopsis thaliana]; mitochondrion [Nicotiana sylvestris, Arabidopsis thaliana]
Source tissue: leaf [Nicotiana sylvestris, Arabidopsis thaliana]; root [Arabidopsis thaliana]
Purification: crude membrane extracts from Arabidopsis thaliana leaves and roots are prepared [Arabidopsis thaliana]; mitochondria from Nicotiana sylvestris leaves are prepared [Nicotiana sylvestris]
Names used: GLDH [Nicotiana sylvestris, Arabidopsis thaliana]; L-galactono-1,4-lactone dehydrogenase [Nicotiana sylvestris, Arabidopsis thaliana]

Leferink, N.G.; van Duijn, E.; Barendregt, A.; Heck, A.J.; van Berkel, W.J. Galactonolactone dehydrogenase requires a redox-sensitive thiol for optimal production of vitamin C (2009), Plant Physiol., 150, 596-605.
Organisms: Arabidopsis thaliana
Protein: GLDH (Q9SU56)
Natural substrates and products: L-galactono-1,4-lactone + ferricytochrome c -> L-ascorbate + ferrocytochrome c + H+
Cofactors: FAD
Inhibitors (-): 5,5'-dithiobis(2-nitrobenzoic acid) (thiol-modifying agent); H2O2 (GALDH is inactivated by hydrogen peroxide due to selective oxidation of cysteine 340, located in the cap domain); N-ethylmaleimide (thiol-modifying agent)
KM: 0.17 mM for L-galactono-1,4-lactone (wild-type enzyme); 5 mM for L-galactono-1,4-lactone (mutant C340S); 9 mM for L-galactono-1,4-lactone (mutant C340A)
kcat: 59 s-1 for L-galactono-1,4-lactone (mutant C340S); 79 s-1 for L-galactono-1,4-lactone (mutant C340A); 134 s-1 for L-galactono-1,4-lactone (wild-type enzyme)
Localisation: mitochondrion
Variants: C340A (mutant, insensitive toward thiol oxidation, exhibits poor affinity for L-galactono-1,4-lactone); C340S (mutant, insensitive toward thiol oxidation, exhibits poor affinity for L-galactono-1,4-lactone)
Cloning: into a pET-His6 vector for expression in Escherichia coli BL21DE3 cells
Names used: galactonolactone dehydrogenase; GALDH; L-galactono-gamma-lactone dehydrogenase